Organism: Mus musculus
Source: miRTarBase
Content: experimentally tested microRNA to target interactions; genes are those of the organism named

Weak evidence from HITS-CLIP聽, PMID 24038734 (1):
Txlna

microRNA: hsa-miR-6806-3p
